Regulon: zur regulon
Species: Bacillus subtilis subsp. subtilis str. 168
Database: Abasy Atlas
Regulator gene: BSU25100, transcriptional regulator (Zn[2+]-binding Fur family)

Repressed targets (11):
- yrpE (BSU26830), zinc-binding protein: weak evidence
- folE2 (BSU03340), GTP cyclohydrolase I: weak evidence
- yczL (BSU03359), hypothetical protein: weak evidence
- new_2477758_2477958_c: weak evidence
- rpsN2 (BSU08880), alternative ribosomal protein S14: weak evidence
- yciC (BSU03360), metal chaperone YciC: weak evidence
- yciB (BSU03350), L,D-transpeptidase YciB: weak evidence
- znuC (BSU02860), Zn(II) transporter (ATP-binding protein): weak evidence
- znuB (BSU02870), high affinity Zn(II) ABC transporter (permease): weak evidence
- znuA (BSU02850), Zn(II)-binding lipoprotein: weak evidence
- rpmE2 (BSU30700), 50S ribosomal protein L31 type B: weak evidence
